Synthesis of ML237 (12)
Synthesis and physicochemical characterization of novel phenotypic probes targeting the nuclear factor-kappa B signaling pathway. Paul M Hershberger, et al. Beilstein J Org Chem. 2013;9:900-907. PMC3678512, S3
